Reaction: S-adenosyl-L-homocysteine + O-methyl gibberellin A9 = S-adenosyl-L-methionine + gibberellin A9
Mass and charge balanced.

The same reaction in each source database:
- Rhea: gibberellin A9 + S-adenosyl-L-methionine = O-methyl gibberellin A9 + S-adenosyl-L-homocysteine

Names: gibberellin A9 O-methyltransferase; gibberellin A4 carboxyl methyltransferase
EC numbers: 2.1.1.275 (gibberellin A9 O-methyltransferase); 2.1.1.276 (gibberellin A4 carboxyl methyltransferase)
Source identifiers: Rhea 36119
MetaNetX MNXR198739
